A compound

## Properties
* Formula: C30H52N7O17P3S
* Exact mass: 907.2353
* Mol weight: 907.76

## Classification
* Lipids > FA  Fatty acyls > FA07 Fatty esters > FA0705 Fatty acyl CoAs

This compound is Nonanoyl-CoA.
KEGG compound C01942

## Cross-references
* PubChem: 5046
* LIPIDMAPS: LMFA07050354
* NIKKAJI: J362.550H
